Negative regulators of RIG-I/MDA5 signaling

Organism: Homo sapiens
Source: Reactome R-HSA-936440; GO: negative regulation of type I interferon production (GO:0032480)

As with other cytokine systems, production of type I IFN is a transient process, and can be hazardous to the host if unregulated, resulting in chronic cellular toxicity or inflammatory and autoimmune diseases. RIG-I-mediated production of IFN can, in turn, increase the transcription of RIG-I itself, thus setting into motion an IFN amplification loop, which if left unchecked, could become deleterious to the host. This module mainly focuses on the endogenous negative regulation of the RIG-I-like receptor (RLR) family proteins RIG-I (DDX58) and MDA5 (IFIH1).
References, PMID: 18549796, 18703349

Part of: DDX58/IFIH1-mediated induction of interferon-alpha/beta

Steps, following the curated links (steps without a link are placed after those that make their inputs):

Reaction 1: OTUD5 deubiquitinates TRAF3
Inputs: viral dsRNA:IFIH1, viral dsRNA:K63polyUb-DDX58:MAVS:K63polyUb-TRAF3 [mitochondrial outer membrane] + H2O [cytosol]
Outputs: K63polyUb [cytosol] + viral dsRNA:IFIH1, viral dsRNA:K63polyUb-DDX58:MAVS:TRAF3 [mitochondrial outer membrane]
Catalyst: OTUD5 [cytosol], K63-linked deubiquitinase activity
OTUD5 (Deubiquitinating enzyme A (DUBA)) is a negative regulator of type I interferon (IFN-) production. TRAF3, an E3 ubiquitin ligase that preferentially assembles lysine-63-linked polyubiquitin chains, is one of the targets of OTUD5. Expression of DUBA increases the cleavage of K63-linked ubiquitin chains from TRAF3, resulting in its dissociation from the downstream signaling complex that contains TANK-binding kinase 1 (TBK1) (Kayagaki et al. 2007), which leads to blockade of IRF3 and IRF7 phosphorylation.
Where:
  viral dsRNA:IFIH1, viral dsRNA:K63polyUb-DDX58:MAVS:K63polyUb-TRAF3 = complex of K63polyUb-TRAF3, viral dsRNA:IFIH1, viral dsRNA:K63polyUb-DDX58:MAVS
  K63polyUb-TRAF3: with ubiquitinylated lysine
  viral dsRNA:IFIH1, viral dsRNA:K63polyUb-DDX58:MAVS = complex of MAVS, dsRNA:RIG-I/MDA5
  dsRNA:RIG-I/MDA5 = any of viral dsRNA:IFIH1, 2xviral dsRNA:2xK63polyUb-DDX58:2xRNF135,TRIM25:2xATP
  viral dsRNA:IFIH1 = complex of IFIH1, MDA5 ligand
  MDA5 ligand = any of MV dsRNA intermediate form, FLUAV dsRNA Stranded, RSV dsRNA
  2xviral dsRNA:2xK63polyUb-DDX58:2xRNF135,TRIM25:2xATP = complex of 2 RNF135,TRIM25,TRIM4, 2 DDX58 ligand, 2 ATP, 2 Ub-RIG-I (RIGI)
  RNF135,TRIM25,TRIM4 = any of RNF135, TRIM25, TRIM4
  DDX58 ligand = any of FLUAV dsRNA Stranded, 5'-ppp poly-U/UC RNA variants, RV RNA
  Ub-RIG-I (RIGI): with ubiquitinylated lysine at 154, ubiquitinylated lysine at 164, ubiquitinylated lysine at 172
  viral dsRNA:IFIH1, viral dsRNA:K63polyUb-DDX58:MAVS:TRAF3 = complex of TRAF3, viral dsRNA:IFIH1, viral dsRNA:K63polyUb-DDX58:MAVS
References, PMID: 17991829
Follows, from another pathway: Recruitment of TRAF3 to MAVS (in TRAF3-dependent IRF activation pathway)

Reaction 2: Negative regulation of DDX58/IFIH1 signaling by RNF216
Inputs: viral dsRNA:IFIH1, viral dsRNA:K63polyUb-DDX58:MAVS:TRAF3 [mitochondrial outer membrane] + K48-polyubiquitin [cytosol]
Outputs: K48polyUb-TRAF3 [cytosol] + viral dsRNA:IFIH1, viral dsRNA:K63polyUb-DDX58:MAVS [mitochondrial outer membrane]
Catalyst: RNF216 [cytosol], ubiquitin protein ligase activity (EC 2.3.2.-)
TRAF3 is dual regulated by DUBA (OTUD5) and TRIAD3A (RNF216). TRAF3 K63-polyubiquitin is removed by DUBA to disrupt TRAF3-TBK1/IKKi interactions. TRAF3 then undergoes a late phase K48-linked polyubiquitination by TRIAD3A, leading to TRAF3 proteasomal degradation. Thus TRIAD3A acts as a E3- ubiquitin ligase that negatively regulates RLR pathway.
Where:
  K48polyUb-TRAF3: with ubiquitinylated lysine
References, PMID: 19893624

Reaction 3: Interaction of PCBP2 with MAVS
Inputs: PCBP2 [cytosol] + viral dsRNA:IFIH1, viral dsRNA:K63polyUb-DDX58:MAVS [mitochondrial outer membrane]
Outputs: viral dsRNA:IFIH1, viral dsRNA:K63polyUb-DDX58:MAVS:PCBP2 [mitochondrial outer membrane]
Poly(rC) binding protein 2 (PCB2), is one of the negative regulators of RIG-I (DDX58) and IFIH1 (MDA5) signaling pathways. It interacts with MAVS (IPS-1) and mediates its ubiquitin/proteasomal degradation by recruiting E3 ligase AIP4 (ITCH).
Where:
  viral dsRNA:IFIH1, viral dsRNA:K63polyUb-DDX58:MAVS:PCBP2 = complex of PCBP2, viral dsRNA:IFIH1, viral dsRNA:K63polyUb-DDX58:MAVS
References, PMID: 19881509
Follows, from another pathway: RIG-I/MDA5 interacts with IPS-1 (in DDX58/IFIH1-mediated induction of interferon-alpha/beta)
Next: step 4

Reaction 4: Recruitment of ITCH and K48 ubiquitination of MAVS
Inputs: ITCH [cytosol] + viral dsRNA:IFIH1, viral dsRNA:K63polyUb-DDX58:MAVS:PCBP2 [mitochondrial outer membrane] + K48-polyubiquitin [cytosol]
Outputs: viral dsRNA:IFIH1, viral dsRNA:K63polyUb-DDX58:MAVS:PCBP2:ITCH [mitochondrial outer membrane]
Catalyst: ITCH [cytosol], ubiquitin protein ligase activity (EC 2.3.2.-)
On viral infection PCB2 binds MAVS (IPS-1) and recruits the HECT domain-containing E3 ligase ITCH (AIP4). ITCH catalyses K48-polyubiquitination and degradation of MAVS. PCBP2 overexpression enhanced the interaction between MAVS and ITCH (AIP4) and led to more degradation of MAVS. MAVS (IPS-1) regulation is very important in preventing excessive harmful immune responses.
Where:
  viral dsRNA:IFIH1, viral dsRNA:K63polyUb-DDX58:MAVS:PCBP2:ITCH = complex of ITCH, viral dsRNA:IFIH1, 2xviral dsRNA:2xK63polyUb-DDX58:2xRNF135,TRIM25:2xATP:K48polyUb-MAVS, PCBP2
  viral dsRNA:IFIH1, 2xviral dsRNA:2xK63polyUb-DDX58:2xRNF135,TRIM25:2xATP:K48polyUb-MAVS = complex of dsRNA:RIG-I/MDA5, K48polyUb-MAVS
  K48polyUb-MAVS: with ubiquitinylated lysine at 371, ubiquitinylated lysine at 420
References, PMID: 19881509

Reaction 5: Interaction of PIN1 with p-IRF3
Inputs: p-IRF3:p-IRF3 + PIN1
Outputs: p-IRF3 dimer:PIN1
Compartment: nucleoplasm
Two cluster of serine residues in the C-terminus of IRF3 are essential for its activation. Cluster 1, comprising Ser385 and Ser386, is essential for the formation of IRF3 dimers. The second cluster include a series of serine and threonine residues between Ser396 and Ser405. Phosphorylation of residues in both clusters has been noted in response to virus infection and dsRNA treatment, and the IKKi/TBK1 kinase complex has been shown to phosphorylate both clusters.
Yamaoka et al has shown that IRF3 is also phosphorylated on Ser339 after dsRNA stimulation, however this phosphorylation is associated with destabilization rather than activation of IRF3. This Ser339 precedes a proline residue 340 (Pro340) and this serine-proline motif acts as a binding site for the protein PIN1, a peptidyl-prolyl-isomerase. PIN1 consist of two distinct domains, a short N-terminal WW domain and a C-terminal catalytic domain. The WW domain of PIN1 is involved in binding the ser339-pro340 region. Yamaoka et al showed that exogenous expression of PIN1 suppresses IRF3 activation and type I interferon production and, conversely, that siRNA silencing of PIN1 leads to enhancement of IRF3 activation and IFNB production.
Where:
  p-IRF3:p-IRF3 = complex of 2 p-IRF3
  p-IRF3: with O-phospho-L-serine at 396, O-phospho-L-serine at 398, O-phospho-L-serine at 402, O-phospho-L-serine at 405, O-phospho-L-threonine at 404, O-phospho-L-serine at 339
  p-IRF3 dimer:PIN1 = complex of p-IRF3:p-IRF3, PIN1
References, PMID: 16715065, 19125153, 16699525
Next: step 6

Reaction 6: PIN1 mediated IRF3 degradation
Inputs: p-IRF3 dimer:PIN1
Outputs: PIN1
Compartment: nucleoplasm
Catalyst: unknown ligase, ubiquitin protein ligase activity (EC 2.3.2.-)
Negative regulators: ISGylated IRF3 [cytosol]
PIN1 acts as a negative regulator of IFN induction. Its association with IRF3 leads to ubiquitin-mediated proteosomal degradation of IRF3. PIN1 on its own does not have ubiquitin activation, transfer or ligase activities. Exactly how this IRF3 degradation is achieved is unclear at present. Immunoprecipitation of ubiquitin followed by immunoblot analysis for IRF3 demonstrated that polyubiquitination of IRF3 was induced by RNA stimulation and that polyubiquitination was augmented by PIN1 expression and abrogated by expression of PIN1-specific shRNA.
The transcription factor IRF3 is a target for ISGylation. Conjugation of ISG15 positively regulates IRF3 and thereby promotes induction of type I interferons. ISGylation of IRF3 prevents the binding of PIN1, a protein that promotes IRF3 ubiquitination and subsequent degradation.
Where:
  ISGylated IRF3 = complex of IRF3, ISG15
References, PMID: 16715065, 19125153, 21994614, 20153823, 16699525

Reaction 7: CYLD mediated deubiquitination of DDX58 (RIG-I)
Inputs: Ub-RIG-I (RIGI)
Outputs: DDX58 (RIGI) + ubiquitin
Compartment: cytosol
Catalyst: CYLD, K63-linked deubiquitinase activity
CYLD is an ovarian tumor (OTU) domain-containing deubiquitinating enzyme (DUB) and has been identified as a negative regulator of DDX58 (RIG-I) mediated antiviral signaling. CYLD associates with the CARD domain of DDX58 and removes K63-linked ubiquitin from the DDX58 CARDs that are conjugated by the E3 ubiquitin ligase, TRIM25 and RNF135.
Where:
  ubiquitin = any of RPS27A(1-76), UBA52(1-76), UBB(1-76), UBB(77-152), UBB(153-228), UBC(1-76), UBC(77-152), UBC(153-228), UBC(229-304), UBC(305-380), UBC(381-456), UBC(457-532), UBC(533-608), UBC(609-684)
References, PMID: 18636086, 18467330

Reaction 8: ISGylation of DDX58
Inputs: DDX58 (RIGI) + ISG15:UBEIL/UbcH8:CEB1
Outputs: ISG15:DDX58 conjugate
Compartment: cytosol
ISG15 is an ubiquitin (Ub)-like protein which is conjugated to intracellular proteins via an isopeptide bond. Similar to ubiquitination, the conjugation of ISG15 (ISGylation) requires a three-step process, involving an E1 activating enzyme (UBE1L), an E2 conjugating enzyme (UbcM8/H8), and HERC5/Ceb1 an IFN-inducible ISG15-specific E3 ligase. ISG15 conjugation may play an important regulatory role in IFN-mediated antiviral responses. IFN induces ISG15 conjugation to DDX58 (RIG-I) negatively regulating DDX58-mediated antiviral signaling. ISGylated DDX58 (RIG-I) becomes subject to an irreversible biochemical process, such as proteolysis or proteasomeal degradation.
Where:
  ISG15:UBEIL/UbcH8:CEB1 = complex of ISG15, E2 enzymes UbcH8/UBE1L, HERC5
  E2 enzymes UbcH8/UBE1L = any of UBE2L6, UBA7
  ISG15:DDX58 conjugate = complex of DDX58 (RIGI), ISG15:UBEIL/UbcH8:CEB1
References, PMID: 18057259

Reaction 9: Inhibition of DDX58/IFIH1 signaling by ATG5:ATG12:MAVS
Inputs: ATG5:ATG12:MAVS [mitochondrial outer membrane] + dsRNA:RIG-I/MDA5 [cytosol]
Outputs: dsRNA:RIG-I/MDA5:IPS-1:ATG5-ATG12 [mitochondrial outer membrane]
Autophagy protein 5 (ATG5) and autophagy-related protein 12 (ATG12) conjugate negatively regulates the type I IFN production pathway by directly associating with DDX58/IFIH1 and MAVS through the caspase recruitment domains (CARDs). The ATG5-ATG12 conjugate intercalates between the CARDs of DDX58/IFIH1 and MAVS and inhibits signal transmission, resulting in suppression of type I IFN production and innate antiviral immune responses.
Where:
  ATG5:ATG12:MAVS = complex of MAVS, ATG5:ATG12
  ATG5:ATG12 = complex of ATG5, ATG12
  dsRNA:RIG-I/MDA5:IPS-1:ATG5-ATG12 = complex of ATG5:ATG12:MAVS, dsRNA:RIG-I/MDA5
References, PMID: 17709747

Reaction 10: RNF125 mediated ubiquitination of DDX58, IFIH1 and MAVS
Inputs: RIG-I/MDA5
Outputs: RNF125 + E2 enzyme (UBE2K, UbcH5a-c) + K48polyUb RIG-I/MDA5
Compartment: cytosol
Catalyst: RNF125:E2 enzyme (UBE2K, UbcH5a-c):K48-polyubiquitin, ubiquitin-protein transferase activity (active unit: K48polyUb-RNF125) (EC 6.3.2.19)
RNF125 acts as an E3-ubiquitin ligase that conjugates with RIG-I (DDX58), MDA5 (IFIH1) and IPS-1 (MAVS) and mediate their proteosomal degradation. UbcH1, UbcH5a, UbcH5b, and UbcH5c function as an E2 enzyme and conjugate ubiquitin to RNF125 and DDX58 via K48. Among these enzymes UbcH5c is the major E2 enzyme showing enhanced ubiquitin conjugation to DDX58. RNF125 mediated ubiquitination of RIG-I, MDA5 and MAVS (IPS-1) inhibits DDX58/IFIH1 signaling by shunting these proteins toward proteasomal degradation.
Where:
  RIG-I/MDA5 = any of IFIH1, DDX58 (RIGI)
  E2 enzyme (UBE2K, UbcH5a-c) = any of UBE2D3, UBE2D1, UBE2D2, UBE2L6, UBE2K
  K48polyUb RIG-I/MDA5 = any of K48polyUb-IFIH1, K48polyUb-DDX58 (RIGI)
  K48polyUb-IFIH1: with ubiquitinylated lysine
  K48polyUb-DDX58 (RIGI): with ubiquitinylated lysine
  RNF125:E2 enzyme (UBE2K, UbcH5a-c):K48-polyubiquitin = complex of E2 enzyme (UBE2K, UbcH5a-c), K48polyUb-RNF125
  K48polyUb-RNF125: with S-(glycyl)-L-cysteine (Cys-Gly)
References, PMID: 17460044, 18703349

Reaction 11: NLRX1 inhibits MAVS-DDX58 interaction
Inputs: MAVS + NLRX1
Outputs: MAVS:NLRX1
Compartment: mitochondrial outer membrane
NLRX1 is a member of nucleotide-binding domain and leucine-rich repeat containing (NLR) protein family. NLRX1 competes with RIG-I (DDX58) for MAVS (IPS-1) interaction and has been identified as a negative regulator of RLR signaling. NLRX1 resides at the outer mitochondrial membrane where MAVS is located and this interaction is mediated by the CARD region of MAVS (IPS-1) and a putative nucleotide-binding domain (NBD) of NLRX1. This interaction between NLRX1 and MAVS prevents the association of DDX58 (RIG-1) and/or IFIH1 (MDA5) with MAVS.
Where:
  MAVS:NLRX1 = complex of MAVS, NLRX1
References, PMID: 18200010

Reaction 12: TAX1BP1:A20 inhibit TBK1/IKKi K63-polyubiquitination
Inputs: TAX1BP1:TNFAIP3 + TBK1, IKBKE
Outputs: TAX1BP1:TNFAIP3:TBK1/IKKi
Compartment: cytosol
TAX1BP1 functions as an adaptor molecule for A20 to terminate antiviral signaling. TAX1BP1 and A20 blocked antiviral signaling by disrupting K63-linked polyubiquitination of TBK1-IKKi.
Where:
  TAX1BP1:TNFAIP3 = complex of TAX1BP1, TNFAIP3
  TBK1, IKBKE = any of IKBKE, TBK1
  TAX1BP1:TNFAIP3:TBK1/IKKi = complex of TAX1BP1:TNFAIP3, TBK1, IKBKE
References, PMID: 20304918

Reaction 13: NLRC5 interacts with DDX58/IFIH1
Inputs: NLRC5 + dsRNA:RIG-I/MDA5
Outputs: dsRNA:RIG-I/MDA5:NLRC5
Compartment: cytosol
NLRC5 competes with MAVS (IPS-1) for binding to the CARD domain of RIG-I (DDX58) and/or MDA5 (IFIH1). NLRC5 specifically recognize the CARD domains of DDX58/IFIH1 when the CARD domains become accessible after viral infection, leading to dampened activation of IRF3.
Where:
  dsRNA:RIG-I/MDA5:NLRC5 = complex of NLRC5, dsRNA:RIG-I/MDA5
References, PMID: 20434986

Participating genes (35): ATG12, ATG5, CYLD, HERC5, IFIH1, IKBKE, IRF3, ISG15, ITCH, MAVS, NLRC5, NLRX1, OTUD5, PCBP2, PIN1, RIGI, RNF125, RNF135, RNF216, RPS27A, TAX1BP1, TBK1, TNFAIP3, TRAF3, TRIM25, TRIM4, UBA52, UBA7, UBB, UBC, UBE2D1, UBE2D2, UBE2D3, UBE2K, UBE2L6